SBML model, repository ICB-DCM/solverstudy: penkler2aa


Species
- adpPF: initial 0.042; KEGG C00008
- atpPF: initial 0.042; cas 56-65-5; KEGG C00002
- b13pgPF: initial 0.0028
- dhapPF: initial 0.0028; KEGG C00111
- f16bpPF: initial 0.0028; KEGG C00354; cas 488-69-7
- f6pPF: initial 0.0028; KEGG C02976
- g3pPF: initial 0.0028; KEGG C00093; CHEBI:15978
- g6pPF: initial 0.0028; CHEBI:4170; KEGG C00092; cas 56-73-5
- gapPF: initial 0.0028; CHEBI:29052; cas 591-57-1; KEGG C00118
- glcEX: initial 13.1884; CHEBI:17634
- glcPF: initial 0.0028; CHEBI:17634
- glyEX: initial 0.0001; cas 56-81-5; KEGG C00116; CHEBI:17754
- lacEX: initial 0.0001; KEGG C01432; CHEBI:28358; cas 50-21-5
- lacPF: initial 0.0028; CHEBI:28358; cas 50-21-5; KEGG C01432
- nadPF: initial 0.042; KEGG C00003; CHEBI:15846; cas 53-84-9
- nadhPF: initial 0.042; CHEBI:16908; KEGG C00004; cas 58-68-4
- p2gPF: initial 0.0028; KEGG C00631; CHEBI:17835
- p3gPF: initial 0.0028; CHEBI:17794; KEGG C00197
- pepPF: initial 0.00028; CHEBI:44897; cas 138-08-9; KEGG C00074
- pyrEX: initial 0.0001; KEGG C00022; cas 127-17-3; CHEBI:32816
- pyrPF: initial 0.0028; KEGG C00022; CHEBI:32816; cas 127-17-3

Reactions
1. vPFvALD: f16bpPF <=> dhapPF + gapPF
   rate = VPFvALD * f16bpPF * (1 - dhapPF * gapPF / (KeqPFvALD * Vpf * f16bpPF)) / (Kf16bpPFvALD * (1 + dhapPF / (KdhapPFvALD * Vpf) + f16bpPF / (Kf16bpPFvALD * Vpf) + gapPF / (KgapPFvALD * Vpf) + dhapPF * gapPF / (KdhapPFvALD * KgapPFvALD * Vpf^2)))
   EC 4.1.2.13
2. vPFvATPASE: atpPF <=> adpPF
   rate = VPFvATPASE * atpPF^5 / (KmPFvATPASE^5 * Vpf^4 * (1 + atpPF^5 / (KmPFvATPASE^5 * Vpf^5)))
3. vPFvENO: p2gPF <=> pepPF
   rate = VPFvENO * p2gPF * (1 - pepPF / (KeqPFvENO * p2gPF)) / (Kp2gPFvENO * (1 + p2gPF / (Kp2gPFvENO * Vpf) + pepPF / (KpepPFvENO * Vpf)))
   EC 4.2.1.11
4. vPFvG3PDH: nadhPF + dhapPF <=> g3pPF + nadPF
   rate = VfPFvG3PDH * dhapPF * nadhPF * (1 - g3pPF * nadPF / (KeqPFvG3PDH * dhapPF * nadhPF)) / (KdhapPFvG3PDH * KnadhPFvG3PDH * Vpf * (1 + dhapPF / (KdhapPFvG3PDH * Vpf) + g3pPF / (Kg3pPFvG3PDH * Vpf)) * (1 + nadhPF / (KnadhPFvG3PDH * Vpf) + nadPF / (KnadPFvG3PDH * Vpf)))
5. vPFvGAPDH: gapPF + nadPF <=> nadhPF + b13pgPF
   rate = (-VrPFvGAPDH * b13pgPF * nadhPF / (Kb13pgPFvGAPDH * KnadhPFvGAPDH * Vpf) + VPFvGAPDH * gapPF * nadPF / (KgapPFvGAPDH * KnadPFvGAPDH * Vpf)) / ((1 + b13pgPF / (Kb13pgPFvGAPDH * Vpf) + gapPF / (KgapPFvGAPDH * Vpf)) * (1 + nadhPF / (KnadhPFvGAPDH * Vpf) + nadPF / (KnadPFvGAPDH * Vpf)))
6. vPFvGLCtr: glcEX <=> glcPF
   rate = Vpf * VPFvGLCtr * (glcEX / Vex - glcPF / Vpf) / (KmPFvGLCtr * (1 + glcEX / (KmPFvGLCtr * Vex) + glcPF / (KmPFvGLCtr * Vpf) + alphaPFvGLCtr * glcEX * glcPF / (KmPFvGLCtr^2 * Vex * Vpf)))
7. vPFvGLYtr: g3pPF <=> glyEX
   rate = kPFvGLYtr * Vpf * (g3pPF / Vpf - glyEX / Vex)
8. vPFvHK: glcPF + atpPF <=> g6pPF + adpPF
   rate = VPFvHK * atpPF * (1 - adpPF * g6pPF / (KeqPFvHK * atpPF * glcPF)) * glcPF / (KatpPFvHK * KglcPFvHK * Vpf * (1 + adpPF / (KadpPFvHK * Vpf) + atpPF / (KatpPFvHK * Vpf)) * (1 + atpPF / (KiatpPFvHK * Vpf)) * (1 + g6pPF / (Kg6pPFvHK * Vpf) + glcPF / (KglcPFvHK * Vpf)))
   EC 2.7.1.1
9. vPFvLACtr: lacPF <=> lacEX
   modifiers: pyrPF (lowers the rate), pyrEX (lowers the rate)
   rate = KdPFvLACtr * (1 - hEX * Vpf * lacEX / (hPF * Vex * lacPF)) * lacPF + VPFvLACtr * (1 - hEX * Vpf * lacEX / (hPF * Vex * lacPF)) * lacPF / (KlacPFvLACtr * (1 + lacEX / (KlacPFvLACtr * Vex) + lacPF / (KlacPFvLACtr * Vpf) + pyrEX / (KipyrPFvLACtr * Vex) + pyrPF / (KipyrPFvLACtr * Vpf)))
10. vPFvLDH: nadhPF + pyrPF <=> lacPF + nadPF
   rate = (-VrPFvLDH * lacPF * nadPF / (KlacPFvLDH * KnadPFvLDH * Vpf) + VfPFvLDH * nadhPF * pyrPF / (KnadhPFvLDH * KpyrPFvLDH * Vpf)) / ((1 + nadhPF / (KnadhPFvLDH * Vpf) + nadPF / (KnadPFvLDH * Vpf)) * (1 + lacPF / (KlacPFvLDH * Vpf) + pyrPF / (KpyrPFvLDH * Vpf)))
11. vPFvPFK: atpPF + f6pPF <=> adpPF + f16bpPF
   rate = VPFvPFK * atpPF * f6pPF / (KatpPFvPFK * Kf6pPFvPFK * Vpf * (1 + atpPF / (KatpPFvPFK * Vpf)) * (1 + adpPF / (KadpPFvPFK * Vpf) + atpPF / (KatpPFvPFK * Vpf)) * (1 + f16bpPF / (Kf16bpPFvPFK * Vpf) + f6pPF / (Kf6pPFvPFK * Vpf)))
12. vPFvPGI: g6pPF <=> f6pPF
   rate = VPFvPGI * (1 - f6pPF / (KeqPFvPGI * g6pPF)) * g6pPF / (Kg6pPFvPGI * (1 + f6pPF / (Kf6pPFvPGI * Vpf) + g6pPF / (Kg6pPFvPGI * Vpf)))
13. vPFvPGK: adpPF + b13pgPF <=> atpPF + p3gPF
   rate = KadpPFvPGK * Kb13pgPFvPGK * KeqPFvPGK * VrPFvPGK * atpPF * (-1 + KeqPFvPGK * adpPF * b13pgPF / (atpPF * p3gPF)) * p3gPF / (KatpPFvPGK^2 * Kp3gPFvPGK^2 * Vpf * (1 + adpPF / (KadpPFvPGK * Vpf) + atpPF / (KatpPFvPGK * Vpf)) * (1 + b13pgPF / (Kb13pgPFvPGK * Vpf) + p3gPF / (Kp3gPFvPGK * Vpf)))
14. vPFvPGM: p3gPF <=> p2gPF
   rate = VPFvPGM * (1 - p2gPF / (KeqPFvPGM * p3gPF)) * p3gPF / (Kp3gPFvPGM * (1 + p2gPF / (Kp2gPFvPGM * Vpf) + p3gPF / (Kp3gPFvPGM * Vpf)))
15. vPFvPK: adpPF + pepPF <=> atpPF + pyrPF
   rate = VPFvPK * adpPF * pepPF / (KadpPFvPK * KpepPFvPK * Vpf * (1 + adpPF / (KadpPFvPK * Vpf)) * (1 + pepPF / (KpepPFvPK * Vpf)) * (1 + LPFvPK * (1 + (adpPF / (KiadpPFvPK * Vpf) + atpPF / (KiatpPFvPK * Vpf))^h) * (1 + (pepPF / (KipepPFvPK * Vpf) + pyrPF / (KipyrPFvPK * Vpf))^h)))
16. vPFvPYRtr: pyrPF <=> pyrEX
   modifiers: lacEX (lowers the rate), lacPF (lowers the rate)
   rate = KdPFvPYRtr * (1 - hEX * Vpf * pyrEX / (hPF * Vex * pyrPF)) * pyrPF + VPFvPYRtr * (1 - hEX * Vpf * pyrEX / (hPF * Vex * pyrPF)) * pyrPF / (KpyrPFvPYRtr * (1 + lacEX / (KilacPFvPYRtr * Vex) + lacPF / (KilacPFvPYRtr * Vpf) + pyrEX / (KpyrPFvPYRtr * Vex) + pyrPF / (KpyrPFvPYRtr * Vpf)))
17. vPFvTPI: dhapPF <=> gapPF
   modifier: pepPF (lowers the rate)
   rate = VPFvTPI * dhapPF * (1 - gapPF / (KeqPFvTPI * dhapPF)) / (KdhapPFvTPI * (1 + dhapPF / (KdhapPFvTPI * Vpf) + gapPF / (KgapPFvTPI * Vpf) + pepPF / (KipepPFvTPI * Vpf)))

Rules and equations
- hPF = pHConversionFactor / 10^phPF
- hEX = pHConversionFactor / 10^phEX

Parameters
ConcAdpPF = 0.0015; ConcAtpPF = 0.0015; ConcB13pgPF = 0.0001; ConcDhapPF = 0.0001; ConcF16bpPF = 0.0001; ConcF6pPF = 0.0001; ConcG6pPF = 0.0001; ConcGapPF = 0.0001; ConcGlcEX = 0.005; ConcGlcPF = 0.0001; ConcGly3pPF = 0.0001; ConcGlyEX = 3.79121e-11
ConcLacEX = 3.79121e-11; ConcLacPF = 0.0001; ConcNadPF = 0.0015; ConcNadhPF = 0.0015; ConcP2gPF = 0.0001; ConcP3gPF = 0.0001; ConcPepPF = 1e-05; ConcPyrEX = 3.79121e-11; ConcPyrPF = 0.0001; KadpPFvHK = 0.000846735; KadpPFvPFK = 0.00074176; KadpPFvPGK = 0.00015
KadpPFvPK = 0.000317; KatpPFvHK = 0.00069647; KatpPFvPFK = 0.0007862; KatpPFvPGK = 0.00077; Kb13pgPFvGAPDH = 2.359e-05; Kb13pgPFvPGK = 1.34e-05; KdPFvLACtr = 0.005; KdPFvPYRtr = 0.0007; KdhapPFvALD = 0.00011; KdhapPFvG3PDH = 0.00034; KdhapPFvTPI = 0.001954; KeqPFvALD = 9e-05
KeqPFvENO = 4.6; KeqPFvG3PDH = 32600; KeqPFvHK = 1310; KeqPFvPGI = 0.33; KeqPFvPGK = 3200; KeqPFvPGM = 0.19; KeqPFvTPI = 0.04545; Kf16bpPFvALD = 6.84e-05; Kf16bpPFvPFK = 0.003626; Kf6pPFvPFK = 0.00109454; Kf6pPFvPGI = 9.6651e-05; Kg3pPFvG3PDH = 0.00398
Kg6pPFvHK = 4.3e-05; Kg6pPFvPGI = 0.00100774; KgapPFvALD = 4.6e-05; KgapPFvGAPDH = 0.000917; KgapPFvTPI = 0.000337; KglcPFvHK = 0.000168613; KiadpPFvPK = 0.002; KiatpPFvHK = 0.026; KiatpPFvPK = 0.00182; KilacPFvPYRtr = 0.000358; KipepPFvPK = 0.00292; KipepPFvTPI = 1.59e-05
KipyrPFvLACtr = 0.00163; KipyrPFvPK = 0.105; KlacPFvLACtr = 0.0038; KlacPFvLDH = 0.003611; KmPFvATPASE = 0.0045; KmPFvGLCtr = 0.000213; KnadPFvG3PDH = 0.00051; KnadPFvGAPDH = 0.0005662; KnadPFvLDH = 0.000234; KnadhPFvG3PDH = 9e-05; KnadhPFvGAPDH = 2.87e-05; KnadhPFvLDH = 4.6e-05
Kp2gPFvENO = 0.000521; Kp2gPFvPGM = 0.000318; Kp3gPFvPGK = 0.000267; Kp3gPFvPGM = 0.00173; KpepPFvENO = 0.00129; KpepPFvPK = 0.000406; KpyrPFvLDH = 0.000133; KpyrPFvPYRtr = 0.0157; LPFvPK = 0.255; VPFvALD = 0.0569593; VPFvATPASE = 0.345; VPFvENO = 0.286296
VPFvGAPDH = 0.656263; VPFvGLCtr = 0.0468; VPFvHK = 0.083; VPFvLACtr = 0.598; VPFvPFK = 0.41; VPFvPGI = 0.800428; VPFvPGM = 0.186938; VPFvPK = 0.762; VPFvPYRtr = 0.216; VPFvTPI = 1.506; Vex = 2637.68; VfPFvG3PDH = 0.012
VfPFvLDH = 0.542612; Vpf = 28; VrPFvGAPDH = 0.243199; VrPFvLDH = 0.290792; VrPFvPGK = 0.353533; alphaPFvGLCtr = 0.91; h = 4; kPFvGLYtr = 2; pHConversionFactor = 1; phEX = 7.1; phPF = 7.2